Molybdopterin biosynthesis in Erythrobacter litoralis (strain HTCC2594)

Class: Cofactor biosynthesis

Member: GTP 3',8-cyclase, gene moaA (ELI_02780), UniProt Q2NCE3, EC 4.1.99.22
  GTP + AH2 + S-adenosyl-L-methionine = (8S)-3',8-cyclo-7,8-dihydroguanosine 5'-triphosphate + 5'-deoxyadenosine + L-methionine + A + H(+) [RHEA:49576]
  Cofactors: [4Fe-4S] cluster
  Evidence for the pathway: by sequence model
Member: Cyclic pyranopterin monophosphate synthase, gene moaC (ELI_06520), UniProt Q2NA95, EC 4.6.1.17
  (8S)-3',8-cyclo-7,8-dihydroguanosine 5'-triphosphate = cyclic pyranopterin phosphate + diphosphate [RHEA:49580]
  Evidence for the pathway: by sequence model
